Relations of Homo sapiens SERPINE2 in Comparative Toxicogenomics Database, through Pathway Commons
Pathway Commons computed the links between genes from records about chemicals. Many just mean that two genes share a chemical or a treatment in the cited papers.

SERPINE2 has its expression controlled by INS [PMID 28628672]; NOG [PMID 27188386]; TGFB1 [PMID 30165855].
SERPINE2 is affected by 17beta-estradiol [PMID 19619570, 30165855]; 2,3,7,8-tetrachlorodibenzodioxine [PMID 19619570, 19684285, 21215274, 21570461, 22298810, 23152189 and 2 more]; 2-palmitoylglycerol [PMID 37199045]; 3-isobutyl-1-methyl-7H-xanthine [PMID 28628672]; 4,4'-sulfonyldiphenol [PMID 34186270]; Aflatoxin B2 alpha [PMID 30157460]; BKM120 [PMID 36139627]; Bisphenol B [PMID 34186270]; Mitotane [PMID 22966885]; N-nitrosodimethylamine [PMID 17547211]; O-methyleugenol [PMID 32234424]; S-(1,2-dichlorovinyl)-L-cysteine [PMID 35811015]; Zinc deficiency [PMID 22171008]; aflatoxin [PMID 34561900]; aflatoxin B1 [PMID 20106945, 21632981, 21641981, 22100608, 27153756, 30157460]; aldehyde [PMID 25014914]; all-trans-retinoic acid [PMID 21934132, 33167477]; arsenite(3-) [PMID 18929588, 23974009]; azathioprine [PMID 22623647]; benomyl [PMID 25530041]; benzo[a]pyrene [PMID 20106945, 21632981, 22228805, 22316170, 22610609, 27901495 and 2 more]; benzo[e]pyrene [PMID 30157460]; bis(2-ethylhexyl) phthalate [PMID 31163220]; bisphenol A [PMID 25181051, 27685785, 28628672, 30903817, 31601247]; butan-1-ol [PMID 29432896].
SERPINE2 is affected by butanal [PMID 26079696]; cadmium atom [PMID 17547211]; cadmium dichloride [PMID 17547211]; calcitriol [PMID 16002434]; carbendazim [PMID 25530041]; chloropicrin [PMID 26352163]; cisplatin [PMID 24280081, 27594783]; cobalt dichloride [PMID 22941251]; copper(II) sulfate [PMID 19549813]; crocidolite asbestos [PMID 25757056]; cycloheximide [PMID 19684285]; cyclosporin A [PMID 20106945, 21632981, 25562108]; deoxynivalenol [PMID 31863870]; dexamethasone [PMID 14618091, 25047013, 28628672]; diallyl trisulfide [PMID 11925594]; dinophysistoxin 1 [PMID 28939011]; dorsomorphin [PMID 27188386]; doxorubicin [PMID 29803840, 30031762]; formaldehyde [PMID 27664576]; fulvestrant [PMID 31601247]; genistein [PMID 26865667]; hydrogen peroxide [PMID 20044591]; hydroquinone [PMID 31256213]; indometacin [PMID 28628672]; ivermectin [PMID 32959892].
SERPINE2 is affected by lead(0) [PMID 28903495]; lipopolysaccharide [PMID 26962056, 35811015]; methapyrilene [PMID 30157460]; methotrexate [PMID 21678067]; nickel atom [PMID 24768652, 25583101]; nickel sulfate [PMID 22714537]; ozone [PMID 23033980]; paracetamol [PMID 29067470, 33387578]; pentanal [PMID 26079696]; perfluorononanoic acid [PMID 32588087]; perfluorooctanoic acid [PMID 25868421, 26879310, 28511854]; phenylmercury acetate [PMID 27188386]; propanal [PMID 26079696]; quercetin [PMID 21632981]; raloxifene hydrochloride [PMID 14699072, 16079270]; rotenone [PMID 33512557]; silicon dioxide [PMID 25895662]; silver molecular entity [PMID 29703973]; sodium arsenite [PMID 22714537, 29361514, 34032870, 37682722]; sotorasib [PMID 36139627]; sulforaphane [PMID 31838189]; sunitinib [PMID 31533062]; tebuconazole [PMID 26852204]; temozolomide [PMID 31758290]; tert-butyl hydroperoxide [PMID 15336504].
SERPINE2 is affected by thapsigargin [PMID 22378314]; thifluzamide [PMID 33512557]; trametinib [PMID 36139627]; trichostatin A [PMID 28542535]; triclosan [PMID 30510588]; tris(2-butoxyethyl) phosphate [PMID 29024780]; troglitazone [PMID 19140230, 21515302]; tunicamycin [PMID 22378314, 33545341]; valproic acid [PMID 15901671, 25979313, 27188386, 28001369, 29154799]; vorinostat [PMID 27188386].